CHP2
Organism: Homo sapiens
Identifier: O43745
Protein name: Calcineurin B homologous protein 2

Regulation collected from pathway and interaction resources:
1. Signalling regulators without a cited paper, each activates CHP2: CALM1, CALM2, CALM3, CALML3, CALML5, CALML6, PLCG1, PLCG2 [Wang]

Intercellular roles and location: intracellular, plasma membrane